Resveratrol as an Adjunctive Therapy for Excessive Oxidative Stress in Aging COVID-19 Patients
Resveratrol as an Adjunctive Therapy for Excessive Oxidative Stress in Aging COVID-19 Patients. Min-Tser Liao, et al. Antioxidants (Basel). 2021 Sep;10(9):1440. PMC8471532, F9

RSV activates the Nrf2/ARE pathway, which attenuates inflammation, oxidative stress, and apoptosis. Transcriptional activation of protective genes against SARS-CoV-2 infection is mediated by a cis-acting component called the antioxidant responsive element (ARE). From a molecular perspective, Nrf2 binds to ARE and subsequently activates this pathway to protect cells from oxidative stress []. RSV activates the Nrf2/ARE pathway and promotes the expression of HO-1, thus inhibiting the inhibitory effect of NF-Kβ on antioxidants and its stimulation of inflammatory flares. In addition, activating the Nrf2/ARE pathway increases the expression of SIRT1/AMPK, which leads to a decrease in inflammation. In short, activating the Nrf2/ARE pathway not only increases the resistance of cells to oxidative stress but also increases the expression of B-cell lymphoma 2 (Bcl-2; promotes cellular survival and inhibits the actions of pro-apoptotic proteins) and significantly inhibits Jun N-terminal kinase (JNK; activates apoptotic signaling by the upregulation of pro-apoptotic genes)-dependent caspase activity, thereby reducing host cell apoptosis. Figure generated with Biorender (https://biorender.com/accessed on 6 September 2021).

Possible Homo sapiens genes, matched automatically to the figure's text: SIRT1, MMP9, CAT, MPO, LPO
Possible Mus musculus genes, matched automatically to the figure's text: Sirt1, Mmp9, Cat, Mpo, Lpo
